Organism: Homo sapiens
EC: 4.2.1.11
Location: Cell membrane; Cytoplasm
General function: Involved in magnesium ion binding
Specific function: Has neurotrophic and neuroprotective properties on a broad spectrum of central nervous system (CNS) neurons. Binds, in a calcium-dependent manner, to cultured neocortical neurons and promotes cell survival (By similarity).
Domains: Enolase_C (PF00113), Enolase_N (PF03952)

## Reactions
reaction R00658 (experimental data)

## Pathways
glycolysis; Glycolysis / Gluconeogenesis (map00010); HIF-1 signaling pathway (map04066); RNA degradation (map03018)

## Associated metabolites
Calcium; Magnesium; Phosphoenolpyruvic acid; Water; 2-Phospho-D-glyceric acid; 3-Dehydroquinic acid

## Gene Ontology
Biological process: response to estradiol stimulus; glycolysis; gluconeogenesis; response to drug; small molecule metabolic process
Cellular component: cytosol; perikaryon; plasma membrane; phosphopyruvate hydratase complex; photoreceptor inner segment
Component: phosphopyruvate hydratase complex; protein complex; macromolecular complex
Function: magnesium ion binding; lyase activity; catalytic activity; binding; metal ion binding; cation binding; phosphopyruvate hydratase activity; ion binding; hydro-lyase activity; carbon-oxygen lyase activity
Molecular function: phosphopyruvate hydratase activity; magnesium ion binding
Process: metabolic process; glycolysis; glucose catabolic process; glucose metabolic process; hexose metabolic process; small molecule metabolic process; alcohol metabolic process; monosaccharide metabolic process

## References
PMID 15489334, PMID 15592455, PMID 18083107, PMID 15951569, PMID 19534553, PMID 3208766, PMID 3385803, PMID 2792767, PMID 2045099, PMID 9074930, PMID 3653393, PMID 15289101

Protein: Gamma-enolase (gene ENO2, UniProt P09104, HMDBP01086, locus 12p13); also called 2-phospho-D-glycerate hydro-lyase, Enolase 2, NSE, Neural enolase, Neuron-specific enolase